One subsystem of iAM_Pk459, a genome-scale metabolic model of Plasmodium knowlesi strain H: 117 reactions and 33 genes.
The model file names no subsystems; reactions are grouped by the subsystem or pathway that their identifiers have in BiGG, VMH, KEGG or MetaCyc, so a group may be only a fragment of its pathway.

1. ADP transporter,apicoplast
   ADP [cytosol] <-> ADP [chloroplast]

2. Alpha-ketoglutarate transport(cytosol/apicoplast)
   2-Oxoglutarate [cytosol] <-> 2-Oxoglutarate [chloroplast]

3. Alpha-ketoglutarate transport(cytosol/mitochondria)
   2-Oxoglutarate [cytosol] <-> 2-Oxoglutarate [mitochondria]
   Genes: PKNH_1317900

4. ADP/ATP transporter
   ADP [extracellular space] + ATP [cytosol] <-> ADP [cytosol] + ATP [extracellular space]
   Genes: PKNH_0803500 or PKNH_0621800

5. ATP transporter,apicoplast
   ATP [cytosol] <-> ATP [chloroplast]

6. Calciumtransportin/outvia proton antiporter(mitochondrial)
   Calcium [mitochondria] + H+ [cytosol] <-> Calcium [cytosol] + H+ [mitochondria]
   Genes: PKNH_1147200

7. Calcium efflux  via ABC system, EC 3.6.3.8
   ATP [cytosol] + Calcium [cytosol] + H2O [cytosol] -> ADP [cytosol] + Calcium [extracellular space] + H+ [cytosol] + Phosphate [cytosol]
   Genes: PKNH_0207200
   Rhea 18106, 18107; MetaNetX MNXR96435

8. Calcium transport inout via proton antiporter
   Calcium [cytosol] + H+ [extracellular space] <-> Calcium [extracellular space] + H+ [cytosol]
   Genes: PKNH_1147200
   MetaNetX MNXR96437

9. (S)-Dihydrooroatemitochondiraltransport
   (S)-Dihydroorotate [cytosol] <-> (S)-Dihydroorotate [mitochondria]
   Genes: PKNH_1326700

10. Dihydropteroatetransport via protonsymport
   Dihydropteroate [extracellular space] + H+ [extracellular space] <-> Dihydropteroate [cytosol] + H+ [cytosol]
   Genes: PKNH_0914200 or PKNH_1322700

11. Dolichol(11subunits)-phosphatemannoseflippase
   Dolichylphosphate(11subunits)D-mannose [cytosol] -> Dolichylphosphate(11subunits)D-mannose [endoplasmic reticulum]

12. Dolichol(12subunits)-phosphatemannoseflippase
   Dolichylphosphate(12subunits)D-mannose [cytosol] -> Dolichylphosphate(12subunits)D-mannose [endoplasmic reticulum]

13. Dolichol11phosphateendoplasmicreticulartransport
   Dolichol(11subunits)phosphate [cytosol] <-> Dolichol(11subunits)phosphate [endoplasmic reticulum]

14. Dolichol12phosphateendoplasmicreticulartransport
   Dolichol(12subunits)phosphate [cytosol] <-> Dolichol(12subunits)phosphate [endoplasmic reticulum]

15. Dephospho-CoAtransport,apicoplast
   Dephospho-CoA [chloroplast] <-> Dephospho-CoA [cytosol]

16. Ethanolaminephosphatetransport,golgi
   Ethanolamine phosphate [golgi apparatus] <-> Ethanolamine phosphate [cytosol]

17. Folate transport via proton simport
   Folate [extracellular space] + H+ [extracellular space] <-> Folate [cytosol] + H+ [cytosol]
   Genes: PKNH_0914200 or PKNH_1322700
   MetaNetX MNXR99612

18. Formate transport in via proton symport
   Formate [extracellular space] + H+ [extracellular space] <-> Formate [cytosol] + H+ [cytosol]
   Genes: PKNH_0825200
   MetaNetX MNXR99621

19. Glutathionetransport,mitochondrial
   Reduced glutathione [cytosol] <-> Reduced glutathione [mitochondria]

20. Bicarbonateapicoplasttransport via diffusion
   Bicarbonate [cytosol] <-> Bicarbonate [chloroplast]

21. Hemoglobintransport,lysosome
   Hemoglobin [extracellular space] -> Hemoglobin [lysosome]

22. H transporter,by diffusiontoapicoplast
   H+ [cytosol] <-> H+ [chloroplast]

23. Sodium proton antiporter(H:NAis0.5)
   H+ [extracellular space] + 2 Sodium [cytosol] -> H+ [cytosol] + 2 Sodium [extracellular space]
   Genes: PKNH_1403700

24. Nickel transport in/out via permease(noH+)
   Nickel [cytosol] <-> Nickel [extracellular space]
   Genes: PKNH_0918000 or PKNH_1331100
   Rhea 29833, 29831; MetaNetX MNXR101958

25. Superoxide anion transport via diffusion(lysosome)
   Superoxide anion [cytosol] <-> Superoxide anion [lysosome]

26. Oxygen transport via diffusion (thylakoid)
   O2 [lysosome] <-> O2 [cytosol]

27. Lipid,flip-flop intracellular transport
   All-trans-Octaprenyl diphosphate [cytosol] <-> All-trans-Octaprenyl diphosphate [mitochondria]

28. Pyrophosphate energized proton pump, EC 3.6.1.1
   H2O [cytosol] + Diphosphate [cytosol] -> H+ [extracellular space] + 2 Phosphate [cytosol]
   Genes: (PKNH_1225000 or PKNH_1454900) or (PKNH_1225000 or PKNH_1454900)
   Rhea 24577, 24576; KEGG R00004; MetaNetX MNXR100808

29. Inorganic diphosphatase(oneprotontranslocation)
   H2O [cytosol] + Diphosphate [cytosol] -> H+ [lysosome] + 2 Phosphate [cytosol]
   Genes: PKNH_1225000 or PKNH_1454900

30. Orotate mitochondiral transport
   Orotate [cytosol] <-> Orotate [mitochondria]
   Genes: PKNH_1326700

31. Pcholpf160160tg
   Phosphatidyl choline(plasmodium,C16:0,C16:0) [cytosol] <-> Phosphatidyl choline(plasmodium,C16:0,C16:0) [golgi apparatus]

32. Pcholpf160181tg
   Phosphatidyl choline(plasmodium,C16:0,C18:1) [cytosol] <-> Phosphatidyl choline(plasmodium,C16:0,C18:1) [golgi apparatus]

33. Pcholpf160182tg
   Phosphatidyl choline(plasmodium,C16:0,C18:2) [cytosol] <-> Phosphatidyl choline(plasmodium,C16:0,C18:2) [golgi apparatus]

34. Pcholpf181181tg
   Phosphatidyl choline(plasmodium,C18:1,C18:1) [cytosol] <-> Phosphatidyl choline(plasmodium,C18:1,C18:1) [golgi apparatus]

35. Pcholpf181182tg
   Phosphatidyl choline(plasmodium,C18:1,C18:2) [cytosol] <-> Phosphatidyl choline(plasmodium,C18:1,C18:2) [golgi apparatus]

36. Pcholpf182182tg
   Phosphatidyl choline(plasmodium,C18:2,C18:2) [cytosol] <-> Phosphatidyl choline(plasmodium,C18:2,C18:2) [golgi apparatus]

37. Dagpf160180tg
   Diacylglycerol(plasmodium,C16:0,C18:0) [cytosol] <-> Diacylglycerol(plasmodium,C16:0,C18:0) [golgi apparatus]

38. Dagpf160204tg
   Diacylglycerol(plasmodium,C16:0,C20:4) [cytosol] <-> Diacylglycerol(plasmodium,C16:0,C20:4) [golgi apparatus]

39. Dagpf180160tg
   Diacylglycerol(plasmodium,C18:0,C16:0) [cytosol] <-> Diacylglycerol(plasmodium,C18:0,C16:0) [golgi apparatus]

40. Dagpf180180tg
   Diacylglycerol(plasmodium,C18:0,C18:0) [cytosol] <-> Diacylglycerol(plasmodium,C18:0,C18:0) [golgi apparatus]

41. Dagpf180181tg
   Diacylglycerol(plasmodium,C18:0,C18:1) [cytosol] <-> Diacylglycerol(plasmodium,C18:0,C18:1) [golgi apparatus]

42. Dagpf180182tg
   Diacylglycerol(plasmodium,C18:0,C18:2) [cytosol] <-> Diacylglycerol(plasmodium,C18:0,C18:2) [golgi apparatus]

43. Dagpf180204tg
   Diacylglycerol(plasmodium,C18:0,C20:4) [cytosol] <-> Diacylglycerol(plasmodium,C18:0,C20:4) [golgi apparatus]

44. Dagpf181160tg
   Diacylglycerol(plasmodium,C18:1,C16:0) [cytosol] <-> Diacylglycerol(plasmodium,C18:1,C16:0) [golgi apparatus]

45. Dagpf181180tg
   Diacylglycerol(plasmodium,C18:1,C18:0) [cytosol] <-> Diacylglycerol(plasmodium,C18:1,C18:0) [golgi apparatus]

46. Dagpf181204tg
   Diacylglycerol(plasmodium,C18:1,C20:4) [cytosol] <-> Diacylglycerol(plasmodium,C18:1,C20:4) [golgi apparatus]

47. Dagpf182160tg
   Diacylglycerol(plasmodium,C18:2,C16:0) [cytosol] <-> Diacylglycerol(plasmodium,C18:2,C16:0) [golgi apparatus]

48. Dagpf182180tg
   Diacylglycerol(plasmodium,C18:2,C18:0) [cytosol] <-> Diacylglycerol(plasmodium,C18:2,C18:0) [golgi apparatus]

49. Dagpf182181tg
   Diacylglycerol(plasmodium,C18:2,C18:1) [cytosol] <-> Diacylglycerol(plasmodium,C18:2,C18:1) [golgi apparatus]

50. Dagpf182204tg
   Diacylglycerol(plasmodium,C18:2,C20:4) [cytosol] <-> Diacylglycerol(plasmodium,C18:2,C20:4) [golgi apparatus]

51. Dagpf204160tg
   Diacylglycerol(plasmodium,C20:4,C16:0) [cytosol] <-> Diacylglycerol(plasmodium,C20:4,C16:0) [golgi apparatus]

52. Dagpf204180tg
   Diacylglycerol(plasmodium,C20:4,C18:0) [cytosol] <-> Diacylglycerol(plasmodium,C20:4,C18:0) [golgi apparatus]

53. Dagpf204181tg
   Diacylglycerol(plasmodium,C20:4,C18:1) [cytosol] <-> Diacylglycerol(plasmodium,C20:4,C18:1) [golgi apparatus]

54. Dagpf204182tg
   Diacylglycerol(plasmodium,C20:4,C18:2) [cytosol] <-> Diacylglycerol(plasmodium,C20:4,C18:2) [golgi apparatus]

55. Lipecolic acid transport hypothetical
   L-pipecolic acid; piperidine-2-carboxylic acid [extracellular space] <-> L-pipecolic acid; piperidine-2-carboxylic acid [cytosol]

56. Pcholpf160160tg
   Phosphatidyl choline(plasmodium,C16:0,C18:0) [cytosol] <-> Phosphatidyl choline(plasmodium,C16:0,C18:0) [golgi apparatus]

57. Nitrite transport in via proton symport, reversible
   H+ [extracellular space] + Nitrite [extracellular space] <-> H+ [cytosol] + Nitrite [cytosol]
   Genes: PKNH_0825200
   MetaNetX MNXR101984

58. NO2tmt
   Nitrite [mitochondria] <-> Nitrite [cytosol]

59. Nitrate transport in via proton symport
   H+ [extracellular space] + Nitrate [extracellular space] <-> H+ [cytosol] + Nitrate [cytosol]
   Genes: PKNH_0825200
   MetaNetX MNXR101993

60. NO3tmt
   Nitrate [mitochondria] <-> Nitrate [cytosol]

61. Ceramide transport protein(plasmodium)
   N-(hexadecanoyl)-sphing-4-enine [golgi apparatus] <-> N-(hexadecanoyl)-sphing-4-enine [cytosol]

62. Hydrogen peroxide apicoplast transport via diffusion needed for activity of thioredoxins
   Hydrogen peroxide [cytosol] <-> Hydrogen peroxide [chloroplast]

63. 1-deoxy-D-xylulose5-phosphate apicoplast transport
   1-deoxy-D-xylulose 5-phosphate [cytosol] <-> 1-deoxy-D-xylulose 5-phosphate [chloroplast]

64. MNXR68734
   4-Hydroxy-benzyl alcohol [extracellular space] <-> 4-Hydroxy-benzyl alcohol [cytosol]

65. N-Acetyl-D-glucosamine transport(via diffusion)
   N-Acetyl-D-glucosamine [cytosol] <-> N-Acetyl-D-glucosamine [extracellular space]

66. Dagpf204204tg
   Diacylglycerol(plasmodium,C20:4,C20:4) [cytosol] <-> Diacylglycerol(plasmodium,C20:4,C20:4) [golgi apparatus]

67. Htl
   H+ [lysosome] <-> H+ [cytosol]

68. Citrate/fumaratetransporter
   Citrate [mitochondria] + Fumarate [cytosol] <-> Citrate [cytosol] + Fumarate [mitochondria]
   Genes: PKNH_1443000

69. Cobalt (Co+2) transport via diffusion (extracellular to cytoplasm)
   Co2+ [cytosol] <-> Co2+ [extracellular space]
   Genes: PKNH_0918000 or PKNH_1331100
   Rhea 28579, 28580; MetaNetX MNXR96821

70. Ubiquinol-8cytochromecreductase,ComplexIII
   2 Ferricytochrome c [mitochondria] + 2 H+ [mitochondria] + Menaquinol4 [mitochondria] -> 2 Ferrocytochrome C [mitochondria] + 4 H+ [cytosol] + Menaquinone4 [mitochondria]
   Genes: PKNH_1009800 and PKNH_1331800 and PKNH_0732300 and PKNH_0812100 and PKNH_1218800 and PKNH_1242900

71. Menaquinone-4 transport,mitochondrial
   Menaquinone4 [cytosol] <-> Menaquinone4 [mitochondria]

72. Ubiquinol-8cytochromecreductase,ComplexIII
   2 Ferricytochrome c [mitochondria] + 2 H+ [mitochondria] + Ubiquinol-8 [mitochondria] -> 2 Ferrocytochrome C [mitochondria] + 4 H+ [cytosol] + Ubiquinone-8 [mitochondria]
   Genes: PKNH_1009800 and PKNH_1331800 and PKNH_0732300 and PKNH_0812100 and PKNH_1218800 and PKNH_1242900

73. D-lactatetransport,apicoplast
   D-Lactate [chloroplast] <-> D-Lactate [cytosol]

74. Dihydroxyacetone transport via facilitated diffusion
   Dihydroxyacetone [extracellular space] <-> Dihydroxyacetone [cytosol]
   Genes: PKNH_0931000
   MetaNetX MNXR97367

75. Glucosaminyl-acylphosphatidylinositolERflippase(C18:0,C18:1,C16:0)
   Glucosaminyl-acylphosphatidyl inositol(plasmodium,C18:0,C18:1,inositol-C16:0) [cytosol] -> Glucosaminyl-acylphosphatidyl inositol(plasmodium,C18:0,C18:1,inositol-C16:0) [endoplasmic reticulum]

76. L-glutamatetransport via diffusion
   L-Glutamate [cytosol] <-> L-Glutamate [extracellular space]
   Genes: PKNH_1308300 or PKNH_1450800 or PKNH_0411500 or PKNH_0211900 or PKNH_0930700 or PKNH_1120000

77. XOLESte
   (chole)sterol ester [cytosol] -> (chole)sterol ester [extracellular space]

78. L-glutamatetransport,apicoplast
   L-Glutamate [cytosol] <-> L-Glutamate [chloroplast]

79. Glyceroltransport
   Glycerol [cytosol] <-> Glycerol [chloroplast]

80. Glycinetransport viafacilitateddiffusion
   Glycine [chloroplast] <-> Glycine [cytosol]

81. Potassium transport via uniport (facilitated diffusion)
   Potassium [extracellular space] <-> Potassium [cytosol]
   Genes: PKNH_1216000
   Rhea 29463, 29464; MetaNetX MNXR100950

82. Lipoate transport
   Lipoate [extracellular space] <-> Lipoate [cytosol]

83. Lipoate transport(mitochondrial)
   Lipoate [cytosol] <-> Lipoate [mitochondria]

84. Magnesium transport in/out via permease (no H+)
   Magnesium [cytosol] <-> Magnesium [extracellular space]
   Genes: (PKNH_0918000 or PKNH_1331100) or (PKNH_0918000 or PKNH_1331100) or PKNH_1404400
   Rhea 29827, 29828; MetaNetX MNXR101507

85. L-serine transport,apicoplast
   L-Serine [cytosol] <-> L-Serine [chloroplast]

86. CYSTGLUex
   L-Cysteate [extracellular space] + L-Glutamate [cytosol] -> L-Cysteate [cytosol] + L-Glutamate [extracellular space]
   Genes: PKNH_1308300 or PKNH_1450800 or PKNH_0411500 or PKNH_0211900 or PKNH_0930700 or PKNH_1120000

87. CYSTSERex
   L-Cysteate [extracellular space] + L-Serine [cytosol] -> L-Cysteate [cytosol] + L-Serine [extracellular space]
   Genes: PKNH_1308300 or PKNH_1450800 or PKNH_0411500 or PKNH_0211900 or PKNH_0930700 or PKNH_1120000

88. SUCCtmt
   Succinate [mitochondria] <-> Succinate [cytosol]

89. Fatty acid transport via diffusion
   Lignoceric acid or tetracosanoicacid C24:0 [extracellular space] <-> Lignoceric acid or tetracosanoicacid C24:0 [cytosol]

90. Ceramide transport protein(plasmodium)
   N-(octadecanoyl)-sphing-4-enine [golgi apparatus] <-> N-(octadecanoyl)-sphing-4-enine [cytosol]

91. Ceramide transport protein(plasmodium)
   N-(tetracosanoyl)-sphing-4-enine [golgi apparatus] <-> N-(tetracosanoyl)-sphing-4-enine [cytosol]

92. Pcholpf160204tg
   Phosphatidyl choline(plasmodium,C16:0,C20:4) [cytosol] <-> Phosphatidyl choline(plasmodium,C16:0,C20:4) [golgi apparatus]

93. PEtransport
   Phosphatidyl ethanolamine(plasmodium,C16:0,C16:0) [endoplasmic reticulum] <-> Phosphatidyl ethanolamine(plasmodium,C16:0,C16:0) [cytosol]

94. PEtransport
   Phosphatidyl ethanolamine(plasmodium,C16:0,C18:1) [endoplasmic reticulum] <-> Phosphatidyl ethanolamine(plasmodium,C16:0,C18:1) [cytosol]

95. PEtransport
   Phosphatidyl ethanolamine(plasmodium,C16:0,C18:2) [endoplasmic reticulum] <-> Phosphatidyl ethanolamine(plasmodium,C16:0,C18:2) [cytosol]

96. PEtransport
   Phosphatidyl ethanolamine(plasmodium,C18:1,C18:1) [endoplasmic reticulum] <-> Phosphatidyl ethanolamine(plasmodium,C18:1,C18:1) [cytosol]

97. PEtransport
   Phosphatidyl ethanolamine(plasmodium,C18:1,C18:2) [endoplasmic reticulum] <-> Phosphatidyl ethanolamine(plasmodium,C18:1,C18:2) [cytosol]

98. PEtransport
   Phosphatidyl ethanolamine(plasmodium,C18:2,C18:2) [endoplasmic reticulum] <-> Phosphatidyl ethanolamine(plasmodium,C18:2,C18:2) [cytosol]

99. Dagpf160181r
   Diacylglycerol(plasmodium,C16:0,C18:1) [endoplasmic reticulum] <-> Diacylglycerol(plasmodium,C16:0,C18:1) [cytosol]

100. Dagpf160181tg
   Diacylglycerol(plasmodium,C16:0,C18:1) [cytosol] <-> Diacylglycerol(plasmodium,C16:0,C18:1) [golgi apparatus]

101. Dagpf160182r
   Diacylglycerol(plasmodium,C16:0,C18:2) [endoplasmic reticulum] <-> Diacylglycerol(plasmodium,C16:0,C18:2) [cytosol]

102. Dagpf160182tg
   Diacylglycerol(plasmodium,C16:0,C18:2) [cytosol] <-> Diacylglycerol(plasmodium,C16:0,C18:2) [golgi apparatus]

103. Dagpf181181r
   Diacylglycerol(plasmodium,C18:1,C18:1) [endoplasmic reticulum] <-> Diacylglycerol(plasmodium,C18:1,C18:1) [cytosol]

104. Dagpf181181tg
   Diacylglycerol(plasmodium,C18:1,C18:1) [cytosol] <-> Diacylglycerol(plasmodium,C18:1,C18:1) [golgi apparatus]

105. Dagpf181182r
   Diacylglycerol(plasmodium,C18:1,C18:2) [endoplasmic reticulum] <-> Diacylglycerol(plasmodium,C18:1,C18:2) [cytosol]

106. Dagpf181182tg
   Diacylglycerol(plasmodium,C18:1,C18:2) [cytosol] <-> Diacylglycerol(plasmodium,C18:1,C18:2) [golgi apparatus]

107. Dagpf182182r
   Diacylglycerol(plasmodium,C18:2,C18:2) [endoplasmic reticulum] <-> Diacylglycerol(plasmodium,C18:2,C18:2) [cytosol]

108. Dagpf182182tg
   Diacylglycerol(plasmodium,C18:2,C18:2) [cytosol] <-> Diacylglycerol(plasmodium,C18:2,C18:2) [golgi apparatus]

109. Dagpf160160r
   Diacylglycerol(plasmodium,C16:0,C16:0) [endoplasmic reticulum] <-> Diacylglycerol(plasmodium,C16:0,C16:0) [cytosol]

110. Dagpf160160tg
   Diacylglycerol(plasmodium,C16:0,C16:0) [cytosol] <-> Diacylglycerol(plasmodium,C16:0,C16:0) [golgi apparatus]

111. Phosphatidyl glycerol(plasmodium)transport
   Phosphatidyl glycerol(plasmodium) [cytosol] <-> Phosphatidyl glycerol(plasmodium) [mitochondria]

112. 10-Formyltetrahydrofolateapicoplast transport
   10-Formyltetrahydrofolate [cytosol] <-> 10-Formyltetrahydrofolate [chloroplast]

113. 4-Aminobenzoate transport via symport
   4-Aminobenzoate [extracellular space] + H+ [extracellular space] <-> 4-Aminobenzoate [cytosol] + H+ [cytosol]
   Genes: PKNH_0914200 or PKNH_1322700
   MetaNetX MNXR94996

114. 4-amino-5-hydroxymethyl-2-methylpyrimidine transport
   4-Amino-5-hydroxymethyl-2-methylpyrimidine [extracellular space] <-> 4-Amino-5-hydroxymethyl-2-methylpyrimidine [cytosol]

115. 5-Aminolevulinate apicoplast transport
   5-Amino-4-oxopentanoate [cytosol] <-> 5-Amino-4-oxopentanoate [chloroplast]

116. Copper export via ATPase, EC 3.6.3.4
   ATP [cytosol] + Copper [cytosol] + H2O [cytosol] -> ADP [cytosol] + Copper [extracellular space] + H+ [cytosol] + Phosphate [cytosol]
   Genes: PKNH_0702600
   Rhea 10376, 10377; MetaNetX MNXR96950

117. Copper(Cu+2)transport via diffusion(extracelulartocytosol)
   Copper [extracellular space] <-> Copper [cytosol]
   Genes: PKNH_1243300 or PKNH_1336100

Subsystem: Transport